RHEA:10036: vanillyl-alcohol oxidase

Enzyme classification: EC 1.1.3.38, vanillyl-alcohol oxidase
Equation: 4-hydroxy-3-methoxy-benzenemethanol + O2 = vanillin + H2O2
Left side:
- 4-hydroxy-3-methoxy-benzenemethanol [vanillyl alcohol]: CHEBI:18353; formula C8H10O3, charge 0; SMILES COc1cc(CO)ccc1O
- O2 [dioxygen]: CHEBI:15379; formula O2, charge 0; SMILES O=O
Right side:
- vanillin: CHEBI:18346; formula C8H8O3, charge 0; SMILES COc1cc(C=O)ccc1O
- H2O2 [hydrogen peroxide]: CHEBI:16240; formula H2O2, charge 0; SMILES OO
Reaction SMILES (left to right): COC1=CC(CO)=CC=C1O.O=O>>[H]C(=O)C1=CC(OC)=C(O)C=C1.[H]OO[H]
Status: approved, chemically balanced.
Gene Ontology function: GO:0018465 vanillyl-alcohol oxidase activity
Cross-references: MetaCyc 1.1.3.38-RXN; KEGG R02877

Enzymes curated in Swiss-Prot (1 proteins, 1 organisms):
- Penicillium simplicissimum (Spicaria simplicissima): VAOA, Vanillyl-alcohol oxidase (P56216)

Literature: PMID:9261083, PMID:8529652, PMID:1396672
